Pathway figure: Lipid metabolism in the chloroplasts of Arabidopsis thaliana
Paper: Acyl–Acyl Carrier Protein Desaturases and Plant Biotic Interactions. Sami Kazaz, et al. Cells. 2021 Mar;10(3):674. PMC8002970, F3

Caption: Lipid metabolism in the chloroplasts of Arabidopsis thaliana. The scheme depicts the different pathways involved in the biosynthesis of fatty acids and the elaboration of membrane lipids in the chloroplasts of A. thaliana. For the sake of clarity, export of fatty acids from the plastids and the eukaryotic lipid metabolic pathway have been omitted. Production of oleic acid by the Δ9-stearoyl–ACP desaturase FAB2/SSI2 is highlighted in green. Blue-colored circles denote enzymatic steps whose blockage (by mutation of corresponding genes) complements the fab2/ssi2 mutant phenotype: darker shades of blue denote full phenotypic reversion while lighter shades of blue denote partial phenotypic reversion. Lipid-derived signaling molecules (JA and AzA) and NO, whose biosynthesis is regulated by oleic acid, are presented on a white background. AAD, acyl–acyl carrier protein desaturase; ACP, acyl carrier protein; AzA, azelaic acid; CDP-DAG, cytidinediphosphate-diacylglycerol; DAG, diacylglycerol; CDP-DAGS, cytidinediphosphate-diacylglycerol synthase; DHAP, dihydroxyacetone phosphate; DGDG, digalactosyldiacylglycerol; DGDGS, digalactosyldiacylglycerol synthase; FAD, fatty acid desaturase; G3P, glycerol-3-phosphate; G3PDH, glycerol-3-phosphate dehydrogenase; GK, glycerol kinase; GPAT, glycerol-3-phosphate acyltransferase; JA, jasmonic acid; KAS, fatty acid synthase complex comprising 3-ketoacyl-ACP synthase; LIP, lipase; LPA, lysophosphatidic acid; LPAAT, 1-acylglycerol-3-phosphate acyltransferase; MGDG, monogalactosyldiacylglycerol; MGDGS, monogalactosyldiacylglycerol synthase; NAO1, NITRIC OXID ASSOCIATED1; NO, nitric oxide; PA, phosphatidic acid; PG, phosphatidylglycerol; PGP, phosphatidylglycerol-phosphate; PGPP, phosphatidylglycerol-phosphate phosphatase; PGPS, phosphatidylglycerol-phosphate synthase; PP, phosphatidate phosphatase; SQD2, UDP-sulfoquinovose:diacylglycerol sulfoquinovosyltransferase; SQDG, sulfoquinovosyldiacylglycerol. Picture credit: [].
